A KEGG ortholog group

Name of this ortholog: leucyl aminopeptidase
KEGG ortholog K28939
Symbol: lap, lpqL
EC: 3.4.11.1
